Correlation between stress-mediated inflammation and major depression
Inflammatory Factors: A Key Contributor to Stress-Induced Major Depressive Disorder. Qian Liu, et al. Cells. 2025 May;14(9). PMC12071403, F6

Correlation between stress-mediated inflammation and major depression. This figure illustrates the complex interplay between stress-mediated inflammation and major depression (MDD). DEGs: Represents sex-specific differences in gene expression related to MDD, highlighting variations between males and females. Regions: Denotes specific genetic variations and their associations with MDD, as discussed in the text. Pathways: Represents the biological pathways implicated in MDD, including those involved in stress and inflammation. Center: Depicts the phenotypic manifestations of MDD, such as sleep disturbances, low mood, and other behavioral and psychological symptoms

Text mining of the figure suggests these Homo sapiens genes: EIF4EBP2, CYP24A1, ZNF729, RPS26, MTOR, UGT8, DDIT4, NTRK2, WSB1, PRPS1, DUSP6, ID3, HDAC1, RCAN2, IL3, PRKAA1, BTN3A2, SLA
